'de novo' CTP biosynthesis, mouse
Organism: Mus musculus
Type: Gene Ontology causal activity model
Gene products: Cad, Cmpk1, Ctps1, Dhodh, Nme1, Umps

Activities:
1. carbamoyl-phosphate synthase (glutamine-hydrolyzing) activity, enabled by Cad [PMID 33771897, PMID 5125237]
   provides input for step 2 (Cad aspartate carbamoyltransferase activity) [PMID 33771897, PMID 5125237]

2. aspartate carbamoyltransferase activity, enabled by Cad [PMID 5125237]
   part of: 'de novo' CTP biosynthetic process (starts with carbamoyl-phosphate synthase (glutamine-hydrolyzing) activity; ends with CTP synthase activity) [PMID 25678555, PMID 33771897]
   provides input for step 3 (Cad dihydroorotase activity) [PMID 33771897, PMID 5125237]

3. dihydroorotase activity, enabled by Cad [PMID 33771897]
   part of: 'de novo' CTP biosynthetic process (starts with carbamoyl-phosphate synthase (glutamine-hydrolyzing) activity; ends with CTP synthase activity) [PMID 25678555, PMID 33771897]
   provides input for step 4 (Dhodh dihydroorotate dehydrogenase activity) [PMID 20413687, PMID 33771897, PMID 6249586]

4. dihydroorotate dehydrogenase activity, enabled by Dhodh [PMID 20413687, PMID 6249586]
   part of: 'de novo' CTP biosynthetic process (starts with carbamoyl-phosphate synthase (glutamine-hydrolyzing) activity; ends with CTP synthase activity) [PMID 30449682, PMID 6249586]
   provides input for step 5 (Umps orotate phosphoribosyltransferase activity) [PMID 20413687, PMID 6249586, PMID 965379]

5. orotate phosphoribosyltransferase activity, enabled by Umps [PMID 965379]
   part of: 'de novo' CTP biosynthetic process (starts with carbamoyl-phosphate synthase (glutamine-hydrolyzing) activity; ends with CTP synthase activity) [PMID 6154574]
   provides input for step 6 (Umps orotidine-5'-phosphate decarboxylase activity) [PMID 2419341, PMID 3308878, PMID 965379]

6. orotidine-5'-phosphate decarboxylase activity, enabled by Umps [PMID 2419341, PMID 3308878, PMID 965379]
   part of: 'de novo' CTP biosynthetic process (starts with carbamoyl-phosphate synthase (glutamine-hydrolyzing) activity; ends with CTP synthase activity) [PMID 2419341]
   provides input for step 7 (Cmpk1 UMP kinase activity) [PMID 11912132, PMID 2419341, PMID 3308878, PMID 965379]

7. UMP kinase activity, enabled by Cmpk1 [PMID 11912132]
   occurs in: cytosol [PMID 11912132]
   part of: 'de novo' CTP biosynthetic process (starts with carbamoyl-phosphate synthase (glutamine-hydrolyzing) activity; ends with CTP synthase activity) [PMID 26824416]
   provides input for step 8 (Nme1 nucleoside diphosphate kinase activity) [PMID 19956735]

8. nucleoside diphosphate kinase activity, enabled by Nme1 [PMID 19956735]
   part of: 'de novo' CTP biosynthetic process (starts with carbamoyl-phosphate synthase (glutamine-hydrolyzing) activity; ends with CTP synthase activity)
   provides input for step 9 (Ctps1 CTP synthase activity) [PMID 19956735, PMID 7694793]

9. CTP synthase activity, enabled by Ctps1 [PMID 7694793]